Pathway figure: Col ameliorated obesity and suppressed lipogenesis in HFD mice
Paper: Canola Oil Ameliorates Obesity by Suppressing Lipogenesis and Reprogramming the Gut Microbiota in Mice via the AMPK Pathway. Jing Gao, et al. Nutrients. 2024 Oct;16(19). PMC11478415, F10
Automatic matches of the figure's words to Homo sapiens gene names (unchecked): COL1A1, PRKAA1, PRKAA2, PRKAB1, PRKAB2, PRKAG1, PRKAG2, PRKAG3, PPARA, PPARD, PPARG

Caption: Col ameliorated obesity and suppressed lipogenesis in HFD mice. The underlying mechanisms are possibly associated with the reprogramming of the gut microbiota, in particular, the acetic acid-mediated increased expression of Alistipes via the AMPK signaling pathway. ↑—increased expression
